The Spanin2 (Spanin2) Family (TC 1.M.2)
=======================================

Transporter Classification Database family. Class 1: Channels/Pores; subclass 1.M: .

The Spanin2 (Spanin2) Family

Under usual laboratory conditions, lysis by bacteriophage lambda requires only the holin and endolysin genes, but not the Rz and Rz1 genes, of the lysis cassette. Defects in Rz or Rz1 block lysis only in the presence of high concentrations of divalent cations. While Rz and Rz1 equivalents have been identified in, for example, T7 and P2 phage, many phages, including such well-studied classic phages as T4, P1, T1, Mu and SP6, have been reported to lack annotated Rz/Rz1 equivalents. Possibly these proteins are not required for cell lysis in some instances, or alternatively, other non homologous proteins may provide this disruptive function. The prototype for the Spanin2 Family is the U-spanin of phage T1.

Summer et al. (2007) reported that a search strategy based primarily on gene arrangement and membrane localization signals, rather than sequence similarity, revealed that Rz/Rz1 equivalents may be nearly ubiquitous among phages of Gram-negative bacteria. In fact, 120 of 137 phages possessed genes that fit the search criteria. In the case of T4, a deletion of a non-overlapping gene pair, pseT.2 and pseT.3, considered as Rz/Rz1 equivalents, resulted in the same divalent cation-dependent lysis phenotype that was known to characterized mutants of T7 that lacked the Rz/Rz1 system. In T1 and six other phages, Rz/Rz1 pairs were not found, but a single gene encoding an outer membrane lipoprotein with a C-terminal transmembrane domain capable of integration into the inner membrane was identified. These proteins were named spanins, since they are predicted to span the periplasm, providing a physical connection between the inner and outer membranes. The T1 spanin gene was shown to complement the lambda Rz-Rz1- lysis defect, indicating that spanins function as Rz/Rz1 equivalents. The widespread presence of Rz/Rz1 or their spanin equivalents in phages of Gram-negative hosts suggests a strong selective advantage and that their role in the ecology of these phages is greater than that inferred from the mild laboratory phenotype (Summer et al. 2007).